Curated chemical-gene interactions, Comparative Toxicogenomics Database
Organism: Mus musculus

The compound results in decreased activity of protein:
- Ahr (PMID 30203046)
- Cnr1 (PMID 28220044)

The compound results in increased activity of protein:
- Nfe2l2, Nr1i3 (PMID 30203046)

The compound results in increased expression of mRNA:
- Hsd17b1 (PMID 20956811)

Interactions in context:
- HSD3B2 protein results in increased metabolism of the compound (PMID 21558439)
- [HSD3B2 protein results in increased metabolism of the compound] which results in increased abundance of Progesterone (PMID 21558439)
- SIGMAR1 protein results in increased abundance of the compound (PMID 22923735)

Effects on cell and tissue processes:
- the compound results in increased progesterone secretion, in Testis, Leydig Cells, Cell Line, Tumor (PMID 31132478)
- the compound inhibits the reaction [Dronabinol results in decreased sensory processing] (PMID 28220044)
- the compound inhibits the reaction [Dronabinol affects social behavior] (PMID 28220044)
- [Iodoacetic Acid affects steroid hormone secretion] which results in increased secretion of the compound, in Ovarian Follicle (PMID 31693920)
- [[monoethyl phthalate co-treated with mono-(2-ethylhexyl)phthalate co-treated with mono-isobutyl phthalate co-treated with monoisononylphthalate co-treated with mono-benzyl phthalate] affects steroid hormone secretion] which results in increased secretion of the compound, in Ovarian Follicle (PMID 31884101)
- [perfluorooctanoic acid results in decreased steroid hormone secretion] which results in decreased secretion of the compound, in Serum (PMID 35104888)

Compound: Pregnenolone (MeSH D011284)
